Organism: Mus musculus

Ligands in cell-cell communication lists:
[this receptor]: listed by CellChatDB v2, ConnectomeDB2025; PCDH signalling; cell-cell contact; PMID 35253643, 32694982, 25171406

Receptor: Pcdhga5